Curated chemical-gene interactions, Comparative Toxicogenomics Database
Organism: Macrobrachium lamarrei

The compound results in decreased activity of protein:
- ACHE (PMID 4006839)

Compound: Dichlorvos (MeSH D004006)
